Organism: Homo sapiens

Regulation collected from pathway and interaction resources:
- Signalling regulators without a cited paper, each acts on [this gene product]: CDK2 [PhosphoPoint]
- DNMT3B (DNA (cytosine-5)-methyltransferase 3B) represses transcription of [this gene product] [ExTRI, SIGNOR; PMID 21246532]
- SP1 (Transcription factor Sp1) induces transcription of [this gene product] [ExTRI, TFactS; PMID 21246532]
- Binding partners, no direction known: GSTM1 [BioGRID, HINT, HPRD; PMID 12192076, 33961781, 6500576]; [this gene product] [HINT, HPRD; PMID 10587441, 10652317, 12192076, 16549767, 19808963, 2034681, 8182750, 9761928]; GSTM3 [HINT, HPRD; PMID 10587441, 33961781, 1530570]; GSTM5 [HINT, HuRI, IntAct; PMID 33961781, 32296183]

Intercellular roles and location: intracellular, ligand

Target: GSTM2
Identifier: P28161
Protein name: Glutathione S-transferase Mu 2